SP8 (Sp8 transcription factor)
Homo sapiens, CollecTRI

Content: signed transcription factor to target gene interactions collected from curated and text-mined resources

Activated targets (1):
- FGF8 (fibroblast growth factor 8): ExTRI, GEREDB; PMID 17509151

Targets with no sign in the literature, counted as activated by default (1):
- PAX6 (paired box 6): GEREDB; PMID 17470284
